# L-xylulokinase
KEGG ortholog K00880
Symbol: lyxK
EC: 2.7.1.53

Reactions catalysed:
  ATP + L-Xylulose <=> ADP + L-Xylulose 5-phosphate (R01901)
  3-Dehydro-L-gulonate + ATP <=> 3-Dehydro-L-gulonate 6-phosphate + ADP (R07127)

Pathways:
  Pentose and glucuronate interconversions (map00040)
  Ascorbate and aldarate metabolism (map00053)
  Metabolic pathways (map01100)

Functional classification:
  Enzymes > 2. Transferases > 2.7  Transferring phosphorus-containing groups > 2.7.1  Phosphotransferases with an alcohol group as acceptor > 2.7.1.53  L-xylulokinase

Genes in model organisms:
  Escherichia coli K-12 MG1655: lyxK

Cross-references:
  COG: COG1070
  GO: 0008744

References:
  Yew WS and Gerlt JA. Utilization of L-ascorbate by Escherichia coli K-12: assignments of functions to products of the yjf-sga and yia-sgb operons. J Bacteriol 184:302-6 (2002) doi:10.1128/JB.184.1.302-306.2002
